# dTDP-4-dehydro-6-deoxy-alpha-D-glucose 3-epimerase
KEGG reaction R06437

[Equation]
dTDP-4-oxo-6-deoxy-D-glucose <=> dTDP-4-oxo-6-deoxy-D-allose

[Compounds]
dTDP-4-oxo-6-deoxy-D-glucose (C11907, C16H24N2O15P2)
dTDP-4-oxo-6-deoxy-D-allose (C11926, C16H24N2O15P2)

[Substrate-product pairs]
dTDP-4-oxo-6-deoxy-D-glucose / dTDP-4-oxo-6-deoxy-D-allose (RC01519)

[Pathways]
Polyketide sugar unit biosynthesis (map00523)
Metabolic pathways (map01100)
Biosynthesis of secondary metabolites (map01110)
Biosynthesis of nucleotide sugars (map01250)

[Modules]
dTDP-6-deoxy-D-allose biosynthesis (M00794)
dTDP-beta-L-noviose biosynthesis (M00795)

[Enzymes]
dTDP-4-dehydro-6-deoxy-D-glucose 3-epimerase (EC 5.1.3.27)

[Orthologs]
dTDP-4-dehydro-6-deoxy-D-glucose 3-epimerase (tylJ, gerF, K13312)
dTDP-4-dehydro-6-deoxy-D-glucose 3-epimerase (novW, K19855)

[Cross-references]
RHEA: 36974
